Pathway figure: MUC4 is negatively regulated through the Wnt/Beta-catenin pathway via the Notch effector Hath1 in colorectal cancer
Paper: MUC4 is negatively regulated through the Wnt/β-catenin pathway via the Notch effector Hath1 in colorectal cancer. Priya Pai, et al. Genes Cancer. 2016 May;7(5-6):154-168. PMC4979589, F7
Text mining of the figure suggests these Homo sapiens genes: MUC4, APC, GSK3B, AXIN1, CTNNB1, HES1

Caption: (A) In the normal colon, Wnt signaling is inactive and Hath1 is transcriptionally active in differentiated secretory cells. Hath1 transcriptionally activates MUC4, as well as other mucins such as MUC2. (B) However, in colorectal cancer, active Wnt/β-catenin and Notch signaling transcriptionally upregulate Hes1. Hes1 antagonizes Hath1, thus reducing Hath1 levels. In addition, the Hath1 protein is targeted for phosphorylation mediated destruction by GSK3β instead of β-catenin, further reducing Hath1 levels. Thus, MUC4 is no longer actively transcribed owing to reduced Hath1, resulting in reduced MUC4.
